Organism: Homo sapiens

Receptors in cell-cell communication lists:
1. EGF (Pro-epidermal growth factor): listed by Baccin 2019 (via LIANA), HPMR (via LIANA), OmniPath ligrecextra; most lists have ligand and receptor the other way round; PMID 26280537, 21439278, 8420971, 28988771, 12297050, 12620237, 3494473, 12093292, 11684674, 36781849, 17145710, 25241761, 18427122, 15620700, 23597562, 10970856, 25453753, 20837704, 2790960, 9725626, 10085134, 18270696, 8413296, 17697999, 21822280, 8663535, 30083275, 19531499, 9135143, 6289330, 35232398, 34846302, 15837620, 25080504, 15950906, 10788520, 16274239, 18271526
2. AREG (Amphiregulin): listed by Baccin 2019 (via LIANA), OmniPath ligrecextra; most lists have ligand and receptor the other way round; PMID 16713569, 10085134
3. EPGN (Epigen): listed by Baccin 2019 (via LIANA), OmniPath ligrecextra; most lists have ligand and receptor the other way round; PMID 28988771
4. ADAM17 (Disintegrin and metalloproteinase domain-containing protein 17): listed by Cellinker (via LIANA)
5. ADRB2 (Beta-2 adrenergic receptor): listed by Cellinker (via LIANA)
6. CDH1 (Cadherin-1): listed by Baccin 2019 (via LIANA); most lists have ligand and receptor the other way round
7. ERBB2 (Receptor tyrosine-protein kinase erbB-2): listed by Cellinker (via LIANA)
8. FGFR1 (Fibroblast growth factor receptor 1): listed by Cellinker (via LIANA)

Ligand: EGFR
Protein name: Epidermal growth factor receptor